Curated chemical-gene interactions, Comparative Toxicogenomics Database
Organism: organism not stated

Effects on cell and tissue processes:
- [the compound results in increased oxidation of Glutathione] which results in increased glutathione derivative biosynthetic process (PMID 26165646)

Compound: 3-hydro-2,2,5,6-tetramethylpyrazine (MeSH C000598211)
